CHRM2: pathway-derived functional interactions
Reactome functional interaction network. Organism: Homo sapiens.

- CHRM2 acts on [catalysis] PKN1, PKN2, PKN3, PRKCA, PRKCB, PRKCD, PRKCE, PRKCG, PRKCH, PRKCI, PRKCQ, PRKCZ.
- CHRM2 is acted on by [catalysis] GRK1, GRK2, GRK3, GRK4, GRK5, GRK6, GRK7.
- CHRM2 is functionally linked, without direction, to [same complex, shared input] AAK1, ACTR2, ACTR3, AMPH, AP2A1, AP2A2, AP2B1, AP2M1, AP2S1, ARPC1A, ARPC2, ARPC3, ARPC4, ARPC5, ARRB1, ARRB2, BIN1, CLTA, CLTB, CLTC, CLTCL1, CTTN, DNAJC6, DNM2, FCHO1, FCHO2, FNBP1, FNBP1L, GAK, GAPVD1, GNAI1, GNAI2, GNAI3, GNAO1, GNAT3, GNB1, GNG10, GNG12, GNG13, GNG2, GNG3, GNG4, GNG5, GNG7, GNG8, GNGT1, GNGT2, HIP1, HIP1R, HSPA8, ITSN1, NECAP1, OCRL, PACSIN2, PIK3C2A, RAB5A, REPS1, SGIP1, SH3GL2, SNX9, SYNJ1, SYNJ2, TRIP10, WASL.
- CHRM2 is inhibited by (-) [inhibition, same complex, shared input] EPS15.
- CHRM2 is inhibited by (-) [inhibition] EPN1, EPN2, GPSM1, GPSM3, UBQLN2.